Level of organisation: Cellular
Cell type: nephron tubule epithelial cell
Component: process kidney epithelium hyperplasia (MP:0004968), object nephron tubule epithelial cell (CL:1000494), action increased
Upstream events: Increase, Regenerative cell proliferation (tubular epithelial cells)
Downstream events: Increase, Adenomas/carcinomas (renal tubular)

Name: Increase, Hyperplasia (tubular epithelial cells)
Key event 784, AOP-Wiki

Part of:
- Cytotoxicity leading to renal tubular adenomas and carcinomas (in male rat) (AOP 116, as key event)